L-arginine degradation V (arginine deiminase pathway) (ARGDEGRAD-PWY)

Organism: Pseudomonas aeruginosa PAO1
Source: PAMDB

Proteins:
Ornithine carbamoyltransferase chain F (argF, PA3537); arginine deiminase (arcA, PA5171); Carbamate kinase (arcC, PA5173)

Metabolites:
Hydrogen ion; ADP; ATP; Water; Ammonium; phosphate; Carbon dioxide; carbamoyl-phosphate; L-ornithine; Citrulline; L-arginine